# TIP39
Type: peptide

Targets:
- PTH2 receptor [Pth2r] (agonist, full agonist, selective; pIC50 8.1; rat; PMID 11602681)
- PTH2 receptor [PTH2R] (agonist, full agonist, selective; pIC50 8.8; human; PMID 11602681)